UBP8 (SGD:S000004836)
Organism: Saccharomyces cerevisiae S288C
Type: Gene Ontology causal activity model

Annotated activities:
- UBP8 has cysteine-type deubiquitinase activity [mutant phenotype: PMID 14563679]
- UBP8 has molecular adaptor activity [mutant phenotype: PMID 20434206]
- UBP8 acts in RNA splicing [mutant phenotype: PMID 23209445]
- UBP8 has zinc ion binding [automatically integrated combinatorial: PMID 30358795]
Other statements:
- UBP8 (part of DUBm complex) [direct assay: PMID 20395473]
- UBP8 (part of SAGA complex) [direct assay: PMID 12052880]
- UBP8 (part of SLIK (SAGA-like) complex) [direct assay: PMID 14563679]